Relations of Homo sapiens USP39 in Comparative Toxicogenomics Database, through Pathway Commons
This database curates links between chemicals and genes. Its gene-to-gene pairs are inferred by rule, often only because both genes are linked to the same chemical, so the cited papers may not show a direct effect.

USP39 catalyses a step that precedes the step catalysed by IL1B [PMID 34822033].
USP39 changes the state of ATP5PF [PMID 15949477, 34822033]; BCL2 [PMID 17136320, 34822033]; BID [PMID 19464277, 23660334, 34822033]; CASP3 [PMID 19464277, 23660334, 26884717, 34822033]; IL2 [PMID 22429591, 34822033]; MMP2 [PMID 11929863, 17561096, 34822033]; PARP1 [PMID 24100277, 34822033]; PRNP [PMID 19697239, 34822033]; PTK2 [PMID 16124896, 17888894, 19464277, 22440610, 22710416, 23660334 and 2 more]; TP53 [PMID 17136320, 22886373, 34822033].
USP39 controls consumption of ethanol [PMID 34822033].
USP39 controls expression of CASP3 [PMID 34822033]; H2AX [PMID 34822033]; PARP1 [PMID 34822033].
USP39 controls production of reactive oxygen species [PMID 34822033].
USP39 has its expression controlled by INS [PMID 28628672].
USP39 has its state changed by AQP7 [PMID 11972053, 32406909]; AQP9 [PMID 11972053, 19341753, 32406909]; AS3MT [PMID 28537708, 32406909]; CTSL [PMID 23968587, 32406909]; GSTO1 [PMID 16930657, 32406909]; PNP [PMID 12928150, 19248796, 32406909]; SLCO1B1 [PMID 16479312, 32406909].
USP39 is affected by 2,3,7,8-tetrachlorodibenzodioxine [PMID 21570461, 22574217]; 3-isobutyl-1-methyl-7H-xanthine [PMID 28628672]; CGP 52608 [PMID 28238834]; FR900359 [PMID 37730182]; Mercury [PMID 16823088]; N(alpha)-methyl-L-tryptophan [PMID 31054353]; Resveratrol [PMID 23557933]; acrolein [PMID 32699268]; acrylamide [PMID 28959563, 32763439]; all-trans-retinoic acid [PMID 16604517, 33167477]; alpha-pinene [PMID 32699268]; arsenite(3-) [PMID 32406909]; bisphenol A [PMID 25181051, 28628672, 29275510, 30816183, 32528016]; dexamethasone [PMID 28628672]; indometacin [PMID 28628672]; ivermectin [PMID 32959892]; lead(0) [PMID 19921347]; methyl methanesulfonate [PMID 23649840, 26011545]; ozone [PMID 32699268]; sodium arsenite [PMID 29319823]; volatile organic compound [PMID 32699268].
USP39 is in a complex with G3BP1; RORA.